salicortin biosynthesis

Organisms with evidence: Populus trichocarpa, Populus nigra
Source: PlantCyc 17.0

Steps:
1. benzaldehyde + NADH + H+ <=> benzyl alcohol + NAD+ (EC 1.1.1.90; BENZYL-ALC-DEHYDROGENASE-RXN)
   no enzyme is linked to this step in the database
2. benzyl alcohol + benzoyl-CoA => benzyl benzoate + coenzyme A (EC 2.3.1.196; RXN-6724)
   enzyme: benzoyl-CoA:benzyl alcohol benzoyltransferase [Petunia x hybrida], encoded by BPBT; evidence: PMID 15286288, 17194766. Note: BPBT, an important enzyme for volatile benzenoid and benzoic acid biosynthesis, is a member of the BAHD family of acyltransferases. Sequence analyses reveal that it has the typical HxxxD domain associated with catalysis in this class of enzymes. Purified recombinant BPBT accepted a wide range of substrates in in vitro reactions. But the relative specific activity was highest for the formation of benzylbenzoate from benzoyl-CoA and benzyl alcohol (19.7 +/-3.4 nkat/mg protein). It also showed roughly 90% of this level of activity when benzyl alcohol was replaced by 2-phenylethanol in the reactions. Reducing BPBT transcript levels led to reduced production of benzylbenzoate and phenylethylbenzoate in petunia flowers confirming the in vivo relevance of this enzyme for volatile benzenoid production. As expected, based on its participation in floral volatile production, transcripts for this enzyme appear to be produced predominantly in the limb of the corolla. In addition, the transcript levels vary in a diurnal pattern that matches the level of BPBT enzyme activity and benzylbenzoate production.
   enzyme: benzoyl-coenzyme A:benzyl alcohol benzoyltransferase [Clarkia breweri], encoded by BEBT; inhibited by Ca2+, Cu2+, Zn2+, Mg2+, Co2+; evidence: PMID 12226525, 9489012, 10588064. Note: The enzyme catalyzing the formation of benzylbenzoate from benzylalcohol and benzoyl Coenzyme A (benzoyl-coenzyme A:benzyl alcohol benzoyltransferase - BEBT) has been identified in Clarkia breweri using BAHD-type (acyltransferase family) protein sequences to screen a Clarkia breweri cDNA library. The obtained cDNA coding for a monomeric enzyme was recombinant expressed in <I<E. coli and its catalytic activity determined. Although BEBT could use a broad variety of substrates, some of them with higher rates than the native substrate benzyl alcohol, the catalytic efficiency (Kcat/Km) revealed the preference of BEBT for benzyl alcohol and benzoyl-coenzyme A. Moreover, benzoylbenzoate is a major volatile in Clarkia breweri and no other volatiles of this compound type have been identified in this plant. BEBT is mainly found in the stigma, which is also the origin of the strongest emission of benzylbenzoate but is also significantly induced by wounding of leaves. It has been shown that the non-scented progenitor Clarkia concinna has the BEAT genes but does not splice out the single intron in the transcripts. When the intron is spliced out the enzyme did not prefer benzyl alcohol as the major substrate, indicating that post-transcriptional mechanisms may be involved in the regulation of BEAT activity.
   enzyme: benzoyltransferase [Actinidia chinensis], encoded by AT16. Note: A cDNA clone was isolated from A. deliciosa tissue and recombinantly expressed in yeast. The encoded gene was named AT16. The recombinant protein which is a BADH acyl transferase was characterized for substrate specificity. The transcript accumulation increased by several folds in ripe ethylene treated and untreated fruits versus unripe fruit. The protein exhibited alcohol acyl transferase activity (AAT) with a strict substrate specificity for benzoyl-coa leading to the formation of volatile esters commonly found in kiwifruit [PMID 21450321].
3. benzyl benzoate + a reduced [NADPH-hemoprotein reductase] + dioxygen => salicyl benzoate + an oxidized [NADPH-hemoprotein reductase] + H2O (EC 1.14.14; RXN-23790)
   no enzyme is linked to this step in the database
4. benzoyl-CoA + salicyl alcohol => salicyl benzoate + coenzyme A (EC 2.3.1; RXN-23786)
   no enzyme is linked to this step in the database
5. salicyl benzoate + a reduced [NADPH-hemoprotein reductase] + dioxygen => salicyl salicylate + an oxidized [NADPH-hemoprotein reductase] + H2O (EC 1.14.14; RXN-23792)
   no enzyme is linked to this step in the database
   follows step 3
6. UDP-α-D-glucose + salicyl salicylate => salicyl salicylate glucoside + UDP + H+ (EC 2.4.1; RXN-23791)
   no enzyme is linked to this step in the database
7. salicyl salicylate glucoside => salicortin (RXN-23789)
   no enzyme is linked to this step in the database
8. benzaldehyde => salicylaldehyde (RXN-12261)
   no enzyme is linked to this step in the database
9. salicylaldehyde + a reduced two electron carrier => salicyl alcohol + an oxidized electron carrier (EC 1; RXN-12254)
   no enzyme is linked to this step in the database

Genes (3): BPBT, BEBT, AT16

Identifier: PWY-6763
Pathway class: Aromatic Compound Biosynthesis
Linked pathways: benzaldehyde -> benzoate biosynthesis I (CoA-dependent, β-oxidative); benzoate -> benzoate biosynthesis I (CoA-dependent, β-oxidative); benzoyl-CoA -> benzoate biosynthesis I (CoA-dependent, β-oxidative)
Expected taxonomic range: Populus
References: PMID 20177744, 11521399

Summary:
General Background Salicortin is a phenolic glycoside (PG) that makes an important contribution to plant defense against herbivores in Populus and Salix species [PMID 20177744, 11504029]. Salicortin and related compounds likely deter herbivore attack when they are hydrolyzed in insect guts, leading to the release of a potent 6-hydroxy-2-cyclohexen-on-oyl moiety similar in structure to HCC [PMID 11521399]. Phenolic glycosides, including salicortin and salicin can accumulate to extremely high levels in leaves of Populus and Salix species, with exact levels of specific PGs varying based on genotype, environment, time of day, and developmental stage [PMID 11504029, 16724272, 5886251]. Interestingly, there is evidence that the creation of large amounts of these compounds may impose a metabolic cost that can negatively impact plant growth [PMID 11504029, 16411958], suggesting that plants must finely tune PG biosynthesis to maximize overall fitness. The pathways of PG biosynthesis, including salicortin and salicin biosynthesis have been explored over many years often through the use of radioactive tracers [PMID 16748997, 20177744, 12921436]. Studies in different species, including Salix purpurea and Populus nigra indicate that a number of alternative pathways for PG biosynthesis may exist between and within species suggesting that a "metabolic grid" would be a more appropriate representation of this network of connected reactions [PMID 12921436, 20177744] that lead to the production of these ecologically-important defense compounds. About This Pathway Radiolabeling experiments performed using Populus nigra leaf disks provide experimental support for the reactions depicted in this diagram, however, it is likely that additional reactions and alternative routes lead to the production of salicortin in this and other Populus species ([PMID 20177744] (see Figure 5)). Notably, the use of labeled cinnamic acid (CA) provides evidence that both the salicyl and HCH portions of salicortin are derived from CA. In addition, loss of the label from the β-carbon of labeled CA suggests that it enters salicortin biosynthesis through the β-oxidative pathway of benzoate biosynthesis, however, it remains possible that two other benzoate biosynthesis pathways identified in plants (benzoate biosynthesis II and benzoate biosynthesis III) as well as other alternative pathways that include o-coumaric acid could also contribute to salicortin production in this species [PMID 20177744]. In addition, it seems that benzyl alcohol is likely the precursor to the salicyl portion of benzyl-HCH. The pathway leading to the production of HCC downstream of cinnamic acid is much less clear. Labeled benzoate and benzaldehyde can both be incorporated into the HCH portion of benzyl-HCH (presumably through HCC, as depicted in this diagram), however the multiple arrows denote that the specific reactions involved are unknown. Moreover, it is possible that the incorportation of cinnamic acid into into the HCH moiety of benzyl-HCH occurs through reactions that only tangentially involve benzoate and benzaldehyde, especially because treatments with unlabeled forms of these compounds fail to effectively reduce the incorporation of label from CA into the HCH moiety of benzyl-HCH [PMID 20177744]. Note that the use of specific cofactors shown for the reactions depicted in this pathway have not been verified experimentally for Populus nigra but have been included based on co-factors used by similar reactions that occur in other species. Additional work will be required to identify the full complement of enzymes and biochemical reactions that lead to salicortin production in Populus nigra.
